D-sorbitol:(acceptor) 1-oxidoreductase
KEGG reaction R02925

[Equation]
D-Sorbitol + FAD <=> FADH2 + L-Sorbose

[Compounds]
  FAD (C00016, C27H33N9O15P2)
  L-Sorbose (C00247, C6H12O6)
  D-Sorbitol (C00794, C6H14O6)
  FADH2 (C01352, C27H35N9O15P2)

[Substrate-product pairs]
  L-Sorbose / D-Sorbitol (RC00102)
  FAD / FADH2 (RC00126)

[Pathways]
  Fructose and mannose metabolism (map00051)
  Metabolic pathways (map01100)

[Enzymes]
  D-sorbitol dehydrogenase (acceptor) (EC 1.1.99.21)

[Orthologs]
  D-sorbitol/glycerol dehydrogenase (acceptor) large subunit (sldA, K08261)
  D-sorbitol/glycerol dehydrogenase (acceptor) small subunit (sldB, K28751)
